Pathway: AMP biosynthesis via de novo pathway
Organism: Candida albicans (strain WO-1) (Yeast)

Class: Purine metabolism

Sub-pathway: AMP from IMP
Step 1 of 2: Adenylosuccinate synthetase, gene ADE12, UniProt P0CH97, EC 6.3.4.4
  IMP + L-aspartate + GTP = N(6)-(1,2-dicarboxyethyl)-AMP + GDP + phosphate + 2 H(+) [RHEA:15753]
  Cofactors: Mg(2+)
  Location: Cytoplasm
  Function: Plays an important role in the de novo pathway and in the salvage pathway of purine nucleotide biosynthesis. Catalyzes the first committed step in the biosynthesis of AMP from IMP (By similarity).
  Evidence for the pathway: by sequence model
